Text mining of the figure suggests these Homo sapiens genes: TFPI, FIBIN, TAF1A

Caption: The current model of the blood coagulation cascade. There are two blood coagulation pathways, the contact activation or “intrinsic” pathway and the primary or “extrinsic” pathway. These multicomponent processes are illustrated as enzymes, inhibitors, zymogens, or complexes. The contact activation pathway has no known bleeding cause associated with it; thus, this pathway is considered accessory to haemostasis. On injury to the vessel wall, tissue factor, the cofactor for the extrinsic tenase complex, is exposed to circulating FVIIa and forms the extrinsic tenase. FIX and FX are converted to their serine proteases FIXa and FXa, which then form the intrinsic tenase and the prothrombinase complexes with their cofactors, respectively. The combined actions of the intrinsic and extrinsic tenase and the prothrombinase complexes lead to an explosive burst of the key enzyme thrombin (IIa). In addition to its multiple procoagulant roles, thrombin also can act in an anticoagulant capacity when combined with the cofactor thrombomodulin in the protein Case complex. The product of the protein Case reaction, activated protein C (APC), inactivates the cofactors FVa (cofactor for FXa) and FVIIIa (cofactor for FIXa). The cleaved species, FVai and FVIIIai, no longer support the respective procoagulant activities. Once thrombin is generated through procoagulant mechanisms, thrombin cleaves fibrinogen (releasing fibrinopeptides A and B [FPA and FPB]) and activates FXIII to form a cross-linked fibrin clot. Thrombin–thrombomodulin also activates a thrombin activate-able fibrinolysis inhibitor that slows fibrin degradation by plasmin. The procoagulant response is downregulated at various stages by the stoichiometric inhibitors, tissue factor pathway inhibitor (TFPI) and antithrombin III (AT-III). TFPI serves to attenuate the activity of the extrinsic tenase trigger of coagulation. AT-III directly inhibits thrombin, FIXa, and FXa. The accessory pathway provides an alternate route for the generation of FIXa. Thrombin has also been shown to activate FXI. The fibrin clot is eventually degraded by plasmin yielding soluble fibrin peptides.
Paper: In Silico Design of Novel Anticoagulant Peptides targeting Blood Coagulation Factor VIIa. Manal S Q Al-Amri, et al. Sultan Qaboos Univ Med J. 2011 Feb;11(1):83-94. PMC3074690, F1
Pathway figure: The current model of the blood coagulation cascade
